FAM123B: innate immunity interactions
Curated in InnateDB. Organism: Homo sapiens.

EGR1 interacts with FAM123B (physical association; FAM123B dna). chromatin immunoprecipitation array, monocyte, peripheral blood, PMID 19374776